Glycolysis in Salmonella arizonae (strain ATCC BAA-731 / CDC346-86 / RSK2980)

Class: Carbohydrate degradation

Sub-pathway: D-glyceraldehyde 3-phosphate and glycerone phosphate from D-glucose
Step 2 of 4: Glucose-6-phosphate isomerase, gene pgi (SARI_03461), UniProt A9MHA7, EC 5.3.1.9
  alpha-D-glucose 6-phosphate = beta-D-fructose 6-phosphate [RHEA:11816]
  Location: Cytoplasm
  Evidence for the pathway: by sequence model
Step 3 of 4: ATP-dependent 6-phosphofructokinase, gene pfkA (SARI_03581), UniProt A9MI50, EC 2.7.1.11
  beta-D-fructose 6-phosphate + ATP = beta-D-fructose 1,6-bisphosphate + ADP + H(+) [RHEA:16109]
  Cofactors: Mg(2+)
  Regulation: Allosterically activated by ADP and other diphosphonucleosides, and allosterically inhibited by phosphoenolpyruvate.
  Location: Cytoplasm
  Evidence for the pathway: by sequence model

Sub-pathway: pyruvate from D-glyceraldehyde 3-phosphate
Step 2 of 5: Phosphoglycerate kinase, gene pgk (SARI_04576), UniProt A9MRF1, EC 2.7.2.3
  (2R)-3-phosphoglycerate + ATP = (2R)-3-phospho-glyceroyl phosphate + ADP [RHEA:14801]
  Location: Cytoplasm
  Evidence for the pathway: by sequence model
Step 3 of 5: Probable phosphoglycerate mutase GpmB, gene gpmB (SARI_02998), UniProt A9MR94, EC 5.4.2.-
  (2R)-2-phosphoglycerate = (2R)-3-phosphoglycerate [RHEA:15901]
  Evidence for the pathway: by sequence model
Step 4 of 5: Enolase, gene eno (SARI_00009), UniProt A9MF11, EC 4.2.1.11
  (2R)-2-phosphoglycerate = phosphoenolpyruvate + H2O [RHEA:10164]
  Cofactors: Mg(2+)
  Location: Cytoplasm. Secreted. Cell surface
  Function: Catalyzes the reversible conversion of 2-phosphoglycerate (2-PG) into phosphoenolpyruvate (PEP). It is essential for the degradation of carbohydrates via glycolysis.
  Evidence for the pathway: by sequence model
